A KEGG ortholog group

## Functional classification
- KEGG Orthology (KO) > Not Included in Pathway or Brite > Poorly characterized > Function unknown

The ortholog described above: uncharacterized protein
KEGG ortholog K06921

## Genes in model organisms
- Synechocystis sp. PCC 6803: slr1243

## Cross-references
- COG: COG1672
